MNXR168424: reaction in the MetaNetX namespace

Reaction: 3-oxochola-1,4-dien-22-oyl-CoA + NADH + H(+) = 3-oxochol-4-en-22-oyl-CoA + NAD(+)
Mass and charge balanced.
Compounds:
- 3-oxochola-1,4-dien-22-oyl-CoA (MNXM10074; chebi:83793), C43H60N7O18P3S, charge -4, SMILES C[C@H](C(=O)SCCNC(=O)CCNC(=O)[C@H](O)C(C)(C)COP(=O)([O-])OP(=O)([O-])OC[C@H]1O[C@@H](N2C=NC3=C2N=CN=C3N)[C@H](O)[C@@H]1OP(=O)([O-])[O-])[C@H]1CC[C@H]2[C@@H]3CCC4=CC(=O)C=C[C@]4(C)[C@H]3CC[C@]12C
- NADH (MNXM10; chebi:57945), C21H27N7O14P2, charge -2, SMILES NC(=O)C1=CN([C@@H]2O[C@H](COP(=O)([O-])OP(=O)([O-])OC[C@H]3O[C@@H](N4C=NC5=C4N=CN=C5N)[C@H](O)[C@@H]3O)[C@@H](O)[C@H]2O)C=CC1
- H(+) (MNXM1; mnx:PROTON), H, charge 1, SMILES [H+]
- 3-oxochol-4-en-22-oyl-CoA (MNXM6835; chebi:83792), C43H62N7O18P3S, charge -4, SMILES C[C@H](C(=O)SCCNC(=O)CCNC(=O)[C@H](O)C(C)(C)COP(=O)([O-])OP(=O)([O-])OC[C@H]1O[C@@H](N2C=NC3=C2N=CN=C3N)[C@H](O)[C@@H]1OP(=O)([O-])[O-])[C@H]1CC[C@H]2[C@@H]3CCC4=CC(=O)CC[C@]4(C)[C@H]3CC[C@]12C
- NAD(+) (MNXM8; chebi:57540), C21H26N7O14P2, charge -1, SMILES NC(=O)C1=CC=C[N+]([C@@H]2O[C@H](COP(=O)([O-])OP(=O)([O-])OC[C@H]3O[C@@H](N4C=NC5=C4N=CN=C5N)[C@H](O)[C@@H]3O)[C@@H](O)[C@H]2O)=C1

The same reaction in each source database:
- Rhea 43884: 3-oxochol-4-en-22-oyl-CoA + NAD(+) = 3-oxochola-1,4-dien-22-oyl-CoA + NADH + H(+)
